A human gene variant entry

Variations:
  mutations; OmimVar: 608473

Networks:
  Chromosome cohesion and segregation (nt06512)

Diseases:
  Rothmund-Thomson syndrome (H01734)

This variant is ANAPC1 mutation.
KEGG variant 64682v1, Homo sapiens
Type: Loss of function
Gene: ANAPC1  anaphase-promoting complex subunit 1

References:
  Ajeawung NF et al. Mutations in ANAPC1, Encoding a Scaffold Subunit of the Anaphase-Promoting Complex, Cause Rothmund-Thomson Syndrome Type 1. Am J Hum Genet 105:625-630 (2019) PMID:31303264
